One subsystem of iETEC_1333, a genome-scale metabolic model of Escherichia coli ETEC H10407: 5 reactions and 4 genes.

reaction | equation | compartment | EC | gene rule | PMID
Ribitol transport in via proton symporter | H+ [extracellular space] + Ribitol [extracellular space] -> H+ [cytosol] + Ribitol [cytosol] | several | - | rbtT | -
Ribitol dehydrogenase | NAD+ + Ribitol <-> H+ + NADH + D-Ribulose | cytosol | 1.1.1.56 | ETEC_2233 | -
D-ribulokinase (D-ribulose) | ATP + D-Ribulose -> ADP + H+ + D-Ribulose 5-phosphate | cytosol | 2.7.1.16, 2.7.1.47 | ETEC_2234 | -
D-arabinitol transport in via proton symporter | D-Arabitol [extracellular space] + H+ [extracellular space] -> D-Arabitol [cytosol] + H+ [cytosol] | several | - | rbtT | -
D-arabitol dehydrogenase | D-Arabitol + NAD+ <-> H+ + NADH + D-Xylulose | cytosol | 1.1.1.11 | ETEC_2230 | -

Genes: ETEC_2234, ETEC_2230, ETEC_2233, rbtT

Subsystem: Pentose and Glucuronate Interconversions